Caption: Signaling networks control chemotaxis. Depicted is a network of signaling events triggered by cAMP to control front projection and back contraction in Dictyostelium. At the front, binding of cAMP to GPCR leads to the activation of RasG and RasC, which in turn stimulate the activities of PI3K and TORC2, respectively. PI3K produces PIP3, which recruits PH-domain containing proteins including PKBA, CRAC and PhdA. PDK [] and TORC2, composed of PiaA, Rip3, Lst8, and the Tor kinase, mediate the phosphorylation and activation of PKBA and PKBR1. PLA2 acts in parallel with the PIP3 pathway to regulate actin polymerization. Front signals also inhibit myosin II activity through the activation of the myosin heavy chain kinase (MHCKA) [, ]. At the back, PTEN is responsible for the degradation of PIP3. Myosin II is assembled into contractile filaments that suppress pseudopod formation and promote back retraction. The cGMP binding protein GbpC promotes the assembly and activity of myosin II. Positive links between components are indicated by (→) or dotted arrows (less defined steps) and inhibitory links are indicted by (⊥).
Paper: Moving in the right direction: How eukaryotic cells migrate along chemical gradients. Huaqing Cai, et al. Semin Cell Dev Biol. ;22(8):834-841. PMC4083813, F4
Pathway figure: Signaling networks control chemotaxis
